Organism: Mus musculus
Source: CORUM 5.0

Subunits:
1. 1700013H16Rik
2. Trim27

Complex: Trim27-Slx2 complex